Pathway: glycerophospholipid metabolism
Organism: Picrophilus torridus (strain ATCC 700027 / DSM 9790 / JCM 10055 / NBRC 100828 / KAW 2/3)

Class: Membrane lipid metabolism

Member: Geranylgeranylglyceryl phosphate synthase, gene PTO0183, UniProt Q6L2N4, EC 2.5.1.41
  sn-glycerol 1-phosphate + (2E,6E,10E)-geranylgeranyl diphosphate = sn-3-O-(geranylgeranyl)glycerol 1-phosphate + diphosphate [RHEA:23404]
  Cofactors: Mg(2+)
  Location: Cytoplasm
  Function: Prenyltransferase that catalyzes the transfer of the geranylgeranyl moiety of geranylgeranyl diphosphate (GGPP) to the C3 hydroxyl of sn-glycerol-1-phosphate (G1P). This reaction is the first ether-bond-formation step in the biosynthesis of archaeal membrane lipids.
  Evidence for the pathway: by sequence model
Member: Digeranylgeranylglycerophospholipid reductase, gene PTO0896, UniProt Q6L0M1, EC 1.3.1.101
  2,3-bis-O-(geranylgeranyl)-sn-glycerol 1-phosphate + 8 NADPH + 8 H(+) => 2,3-bis-O-(phytanyl)-sn-glycerol 1-phosphate + 8 NADP(+) [RHEA:36035]
  2,3-bis-O-(geranylgeranyl)-sn-glycerol 1-phosphate + 8 NADH + 8 H(+) => 2,3-bis-O-(phytanyl)-sn-glycerol 1-phosphate + 8 NAD(+) [RHEA:36039]
  a 2,3-bis-O-(geranylgeranyl)-sn-glycerol 1-phospholipid + 8 AH2 => a 2,3-bis-O-phytanyl-sn-glycerol 1-phospholipid + 8 A [RHEA:64376]
  CDP-2,3-bis-O-(geranylgeranyl)-sn-glycerol + 8 AH2 => CDP-2,3-bis-O-(phytanyl)-sn-glycerol + 8 A [RHEA:84207]
  archaetidylserine + 8 AH2 => 2,3-bis-O-phytanyl-sn-glycero-3-phospho-L-serine + 8 A [RHEA:84215]
  Cofactors: FAD
  Evidence for the pathway: by sequence model
Member: CDP-archaeol synthase, gene carS (PTO1104), UniProt Q6L013, EC 2.7.7.67
  2,3-bis-O-(geranylgeranyl)-sn-glycerol 1-phosphate + CTP + H(+) = CDP-2,3-bis-O-(geranylgeranyl)-sn-glycerol + diphosphate [RHEA:25690]
  Cofactors: Mg(2+)
  Location: Cell membrane; Multi-pass membrane protein
  Function: Catalyzes the formation of CDP-2,3-bis-(O-geranylgeranyl)-sn-glycerol (CDP-archaeol) from 2,3-bis-(O-geranylgeranyl)-sn-glycerol 1-phosphate (DGGGP) and CTP. This reaction is the third ether-bond-formation step in the biosynthesis of archaeal membrane lipids.
  Evidence for the pathway: by sequence model
Member: Glycerol-1-phosphate dehydrogenase [NAD(P)+], gene egsA (PTO0850), UniProt Q6L0R7, EC 1.1.1.261
  sn-glycerol 1-phosphate + NAD(+) = dihydroxyacetone phosphate + NADH + H(+) [RHEA:21412]
  sn-glycerol 1-phosphate + NADP(+) = dihydroxyacetone phosphate + NADPH + H(+) [RHEA:21416]
  Cofactors: Zn(2+)
  Location: Cytoplasm
  Evidence for the pathway: by sequence model
